MNXR146692: UDP-galactose:D-glucose 4-beta-D-galactotransferase

Reaction: UDP + lactose = D-glucose + UDP-D-galactose
Not balanced or not checked.
Compounds:
- UDP (MNXM1102130; keggG:G10619)
- lactose (MNXM1104432; chebi:17716), C12H22O11, charge 0, SMILES OC[C@H]1O[C@@H](O[C@H]2[C@H](O)[C@@H](O)C(O)O[C@@H]2CO)[C@H](O)[C@@H](O)[C@H]1O
- D-glucose (MNXM1364061; chebi:4167), C6H12O6, charge 0, SMILES OC[C@H]1OC(O)[C@H](O)[C@@H](O)[C@@H]1O
- UDP-D-galactose (MNXM741191; keggG:G10609)
EC numbers: 2.4.1.22 (lactose synthase)

The same reaction in each source database:
- KEGG R06067 (UDP-galactose:D-glucose 4-beta-D-galactotransferase): UDP-D-galactose + D-Glucose <=> Lactose + UDP
